Text mining of the figure suggests these Homo sapiens genes: MYC, AURKA, WEE1, STAT1, RB1, STAT3, IRF1, ATM, ATR, E2F1, SLFN11, EZH2, ASCL1

Caption: Molecular landscape of SCLC. SCLC cells are characterized by ubiquitous loss of TP53 and Rb1 (dotted lines), the main G1-S cellular cycle checkpoints. SCLC cells depend on G2-M cell cycle checkpoint, that may be influenced by Aurora kinase A over-expression, characterizing the Myc-driven “variant” subtype of SCLC) and by Chk1-WEE1 axis. Chk1 is activated by Ataxia telangiectasia Mutated (ATM)/Ataxia telangiectasia and Rad-3 related protein (ATR) pathway upon chemo-induced DNA double strand break. After its activation, Chk1 can induce G2 cell cycle arrest through the phosphorylation of WEE1. Activated Chk1 can also up-regulate PD-L1 expression through the activation of the Signal Transducer and Activator of Transcription 1–3 (STAT1–3) mediated regulation of Interferon regulatory factor 1 (IRF1). Signaling pathways involving Enhancer of zeste homolog 2 (EZH2), an epigenetic modifier inducible both by immunotherapy and cytotoxic agents, also seem crucial in SCLC. EZH2 activity is required for the acquisition of an immunosuppressive phenotype, down-regulating antigen presentation process (resistance to immune-therapy), and also for an enhanced chemo-resistance property, through the inhibition of Schlafen family member 11 (SLFN11), a negative regulator of homologous repair machinery (HRM)
Paper: Immunotherapy in small-cell lung cancer: from molecular promises to clinical challenges. A. Pavan, et al. J Immunother Cancer. 2019;7:205. PMC6683488, F1
Pathway figure: Molecular landscape of SCLC
